# Cnn3 (calponin 3, acidic)

Organism: Mus musculus
Source: PhosphoSitePlus regulatory sites

Modified sites with a known effect (3):
- T288 phosphorylation: IHNGSQGtGTNGSEI | process: cell adhesion, induced; transcription, induced; cytoskeletal reorganization | note: induces formation of focal adhesions | PMID 31992794
- S293 phosphorylation: QGTGTNGsEISDSDY | function: molecular association, regulation | process: cell differentiation, induced; cytoskeletal reorganization | protein binding: ACTA1 (induced) | PMID 23276748
- S296 phosphorylation: GTNGSEIsDSDYQAE | function: molecular association, regulation | process: cell differentiation, induced; cytoskeletal reorganization | protein binding: ACTA1 (induced) | PMID 23276748

Protein type: Cytoskeletal; Motility/polarity/chemotaxis
UniProt: Q9DAW9
